Reaction: 8 NADH (MNXM10) + 9 acetyl-CoA (MNXM1104266) + 8 FADH2 (MNXM1105762) + diphosphate (MNXM11) + 24 H(+) (MNXM1) + AMP (MNXM728294) = 8 FAD (MNXM1364149) + octadecanoate (MNXM236) + ATP (MNXM3) + 9 CoA (MNXM727276) + 8 NAD(+) (MNXM8) + 8 H2O (WATER)
Mass and charge balanced.

The same reaction in each source database:
- BiGG: 9 Acetyl-CoA + AMP C10H12N5O7P + 8 Flavin adenine dinucleotide reduced + 8 H+ + 8 Nicotinamide adenine dinucleotide - reduced + Diphosphate = ATP C10H12N5O13P3 + 9 Coenzyme A + 8 Flavin adenine dinucleotide oxidized + 8 H2O H2O + 8 Nicotinamide adenine dinucleotide + Octadecanoate (n-C18:0)
- ModelSEED: 8 H2O + ATP + 8 NAD + 9 CoA + 8 FAD + ocdca = 8 NADH + PPi + AMP + 9 Acetyl-CoA + 9 H+ + 8 FADH2

Names: Fatty acid oxidation (octadecanoate); FAO3

Source identifiers: BiGG FAO3, ModelSEED rxn10106
MetaNetX MNXR153511
